Candidate Homo sapiens genes, from OCR of the figure and alias matching: NTF3, NTRK2, NTRK3, TRAF6, NTRK1, UBE2L3, CYLD, MAPK6, AKT1, MAPK7, BCL2

Caption: Expression levels of 24526 genes from 32 microdissected tumours were pooled and compared against 10 pooled perilesional controls, and genes that were differentially expressed (p value <0.01) were analysed using Ingenuity pathway analysis. Overexpressed transcripts are shown in red and underexpressed transcripts are shown in green. TRKB (NTRK2) and TRKC (NTRK3), members of the TRK signalling pathway, were overexpressed in tumour tissue compared to control samples. Expression of TRKA (NTRK1) however was reduced. Downstream members such as PI3K and AKT and BCL2 were also over expressed.
Paper: Dysregulated TRK Signalling is a Therapeutic Target in CYLD Defective Tumours. Neil Rajan, et al. Oncogene. 2011 Oct 13;30(41):4243-4260. PMC3175103, F4
Pathway figure: Dysregulated TRK Signalling is a Therapeutic Target in CYLD Defective Tumours
